Organism: Methanococcoides burtonii (strain DSM 6242 / NBRC 107633 / OCM 468 / ACE-M)

Member: Putative thymidylate synthase, gene thyA (Mbur_1079), UniProt Q12X17, EC 2.1.1.-
  Location: Cytoplasm
  Function: May catalyze the biosynthesis of dTMP using an unknown cosubstrate.
  Evidence for the pathway: by sequence model

Pathway: dTTP biosynthesis (pyrimidine metabolism) in Methanococcoides burtonii (strain DSM 6242 / NBRC 107633 / OCM 468 / ACE-M).
